One subsystem of iECs_1301, a genome-scale metabolic model of Escherichia coli O157:H7 str. Sakai: 12 reactions and 12 genes.

reaction | equation | compartment | EC | gene rule | PMID
Glucose 6-phosphate dehydrogenase | D-Glucose 6-phosphate + NADP+ <-> 6-phospho-D-glucono-1,5-lactone + H+ + NADPH | cytosol | 1.1.1.363, 1.1.1.49 | ECs2562 | -
6-phosphogluconolactonase | 6-phospho-D-glucono-1,5-lactone + H2O -> 6-Phospho-D-gluconate + H+ | cytosol | 3.1.1.31 | ECs0795 | -
6-phosphogluconate dehydratase | 6-Phospho-D-gluconate -> 2-Dehydro-3-deoxy-D-gluconate 6-phosphate + H2O | cytosol | 4.2.1.12 | ECs2561 | -
2-dehydro-3-deoxy-phosphogluconate aldolase | 2-Dehydro-3-deoxy-D-gluconate 6-phosphate -> Glyceraldehyde 3-phosphate + Pyruvate | cytosol | 4.1.2.14, 4.1.2.55 | ECs2560 | -
Transaldolase | Glyceraldehyde 3-phosphate + Sedoheptulose 7-phosphate <-> D-Erythrose 4-phosphate + D-Fructose 6-phosphate | cytosol | 2.2.1.2 | ECs3326 or ECs0008 | -
Sedoheptulose 1,7-bisphosphate D-glyceraldehyde-3-phosphate-lyase | Sedoheptulose 1,7-bisphosphate <-> Dihydroxyacetone phosphate + D-Erythrose 4-phosphate | cytosol | 4.1.2.13 | ECs3796 | -
Transketolase | D-Erythrose 4-phosphate + D-Xylulose 5-phosphate <-> D-Fructose 6-phosphate + Glyceraldehyde 3-phosphate | cytosol | 2.2.1.1 | ECs3327 | -
Transketolase | Alpha-D-Ribose 5-phosphate + D-Xylulose 5-phosphate <-> Glyceraldehyde 3-phosphate + Sedoheptulose 7-phosphate | cytosol | 2.2.1.1 | ECs3327 | -
Phosphofructokinase (s7p) | ATP + Sedoheptulose 7-phosphate -> ADP + H+ + Sedoheptulose 1,7-bisphosphate | cytosol | 2.7.1.11 | ECs4841 | -
Phosphogluconate dehydrogenase | 6-Phospho-D-gluconate + NADP+ -> CO2 + NADPH + D-Ribulose 5-phosphate | cytosol | 1.1.1.44, 1.1.1.351 | ECs2830 | -
Ribulose 5-phosphate 3-epimerase | D-Ribulose 5-phosphate <-> D-Xylulose 5-phosphate | cytosol | 5.1.3.1 | ECs4228 | -
Ribose-5-phosphate isomerase | Alpha-D-Ribose 5-phosphate <-> D-Ribulose 5-phosphate | cytosol | 5.3.1.6 | ECs3785 | -

Subsystem: Pentose Phosphate Pathway